Possible Homo sapiens genes, matched automatically to the figure's text: CXCL6, CXCL8, CXCR1, CD4

Caption: A proposed model of cross‐talks among neutrophils, CD4+ T cells, and tumor cells leading to neutrophil‐mediated protumorigenic IL‐17A‐producing Th subset polarization and tumor progression in GC environment. CXCL6/CXCL8‐CXCR1 chemotaxis mediates the recruitment and accumulation of neutrophils into GC environment, which upregulate CD54 and B7‐H2 expression via ERK‐NF‐κB signaling pathway activation by tumor‐derived TNF‐α. Neutrophils polarize IL‐17A‐producing Th subsets in a B7‐H2‐dependent manner; these polarized IL‐17A‐producing Th cells exert protumorigenic roles via inflammatory molecule IL‐17A, which contributed to the growth and progression of human GC
Paper: Activated neutrophils polarize protumorigenic interleukin‐17A‐producing T helper subsets through TNF‐α‐B7‐H2‐dependent pathway in human gastric cancer. Zhi‐guo Shan, et al. Clin Transl Med. 2021 Jun;11(6):e484. PMC8236123, F9
Pathway figure: Activated neutrophils polarize protumorigenic interleukin‐17A‐producing T helper subsets through TNF‐A‐B7‐H2‐dependent pathway in human gastric cancer
